Pathway figure: Fibroblast-Induced Paradoxical PI3K Pathway Activation in PTEN-Competent Colorectal Cancer: Implications for Therapeutic PI3K/mTOR Inhibition
Paper: Fibroblast-Induced Paradoxical PI3K Pathway Activation in PTEN-Competent Colorectal Cancer: Implications for Therapeutic PI3K/mTOR Inhibition. Fabiana Conciatori, et al. Front Oncol. 2022;12:862806. PMC9203999, F6

Caption: Working model of fibroblast mediated PI3K pathway hyperactivation and response to double PI3K/mTOR inhibitors in PTEN-competent CRC cell lines. (A) In serum-free condition of growth, PTEN is associated to plasma membrane and co-localizes with mTOR, acting as a negative regulator of PI3K signaling at different levels. (B) Despite PI3K inhibition, Geda (G) causes PTEN C-terminal tail phosphorylation and cytoplasmic redistribution, accompanied by loss of co-localization with mTOR at the plasma membrane, presumably by interrupting a negative feedback loop; the net result of double PI3K/mTOR inhibition, in this context, is paradoxical pathway (re)activation, whereby Geda induces its own resistance mechanism(s). (C) Upon fibroblast-CM exposure, two main molecular events concurrently occur with the PTEN C-terminal tail phosphorylation and redistribution within the cells: I) PTEN loses its negative control on PIP3 phosphorylation; II) PTEN no longer co-localizes with mTOR at the plasma membrane, thus rendering mTOR more available to form functionally active complexes and causing mTORC1 and downstream pathway hyperactivation. (D) Under conditions in which fibroblast-CM drives PTEN-dependent PI3K/mTOR paradoxical activation, double PI3K/mTOR inhibition strongly switches off signaling through the PI3K cascade, thereby restoring Geda-mediated growth inhibition.
